Pathway: acetyl-CoA biosynthesis
Organism: Actinobacillus pleuropneumoniae serotype 3 (strain JL03)

Class: Metabolic intermediate biosynthesis

Sub-pathway: acetyl-CoA from acetate
Step 1 of 2: Acetate kinase, gene ackA (APJL_0636), UniProt B0BNS1, EC 2.7.2.1
  acetate + ATP = acetyl phosphate + ADP [RHEA:11352]
  Cofactors: Mg(2+), Mn(2+)
  Location: Cytoplasm
  Evidence for the pathway: by sequence model
